YIL134C-A (SGD:S000028556)
GO-CAM causal activity model. Organism: Saccharomyces cerevisiae S288C.

Annotated activities:
- YIL134C-A has no recorded biological process [GO_REF:0000015]
- YIL134C-A has no recorded molecular function [GO_REF:0000015]
Other statements:
- YIL134C-A (active in cytosol) [PMID 40704575]